# carbamoyl-phosphate synthase small subunit
KEGG ortholog K01956
Symbol: carA, CPA1
EC: 6.3.5.5

Reactions catalysed
  L-Glutamine + H2O <=> L-Glutamate + Ammonia (R00256)
  2 ATP + L-Glutamine + HCO3- + H2O <=> 2 ADP + Orthophosphate + L-Glutamate + Carbamoyl phosphate (R00575)
  ATP + Carbamate <=> ADP + Carbamoyl phosphate (R01395)
  ATP + HCO3- <=> ADP + Carboxyphosphate (R10948)
  Ammonia + Carboxyphosphate <=> Carbamate + Orthophosphate (R10949)

Pathways
  Arginine biosynthesis (map00220)
  Pyrimidine metabolism (map00240)
  Alanine, aspartate and glutamate metabolism (map00250)
  Metabolic pathways (map01100)
  Biosynthesis of secondary metabolites (map01110)
  Biosynthesis of cofactors (map01240)

Modules
  De novo pyrimidine biosynthesis, glutamine (+ PRPP) => UMP (M00051)
  Ornithine-ammonia cycle (M00978)

Functional classification
  Enzymes > 6. Ligases > 6.3  Forming carbon-nitrogen bonds > 6.3.5  Carbon-nitrogen ligases with glutamine as amido-N-donor > 6.3.5.5  carbamoyl-phosphate synthase (glutamine-hydrolysing)

Genes in model organisms
  Saccharomyces cerevisiae (budding yeast): CPA1
  Arabidopsis thaliana (thale cress): CARA
  Escherichia coli K-12 MG1655: carA
  Bacillus subtilis subsp. subtilis 168: carA, pyrAA
  Schizosaccharomyces pombe (fission yeast): arg5
  Oryza sativa japonica (Japanese rice): 49D11.14
  Mycobacterium tuberculosis H37Rv: carA
  Pseudomonas aeruginosa PAO1: carA
  Synechocystis sp. PCC 6803: carA

Cross-references
  COG: COG0505
  GO: 0004088

References
  Nicoloff H et al. In Lactobacillus plantarum, carbamoyl phosphate is synthesized by two carbamoyl-phosphate synthetases (CPS): carbon dioxide differentiates the arginine-repressed from the pyrimidine-regulated CPS. J Bacteriol 182:3416-22 (2000) doi:10.1128/jb.182.12.3416-3422.2000
